Organism: Homo sapiens
Source: UniProt tissue, tissue

Members (6):
1. CYP4V2, GPR143, RAB28, RGR, RRH, SFRP5

Category: Retinal pigment epithelium (RPE)